Reaction: CoA (MNXM727276) + a 1-O-alkyl-2-acetyl-3-acyl-sn-glycerol (MNXM739310) = Acyl-CoA (MNXM729259) + a 1-O-alkyl-2-acetyl-sn-glycerol (MNXM730083)
Not balanced or not checked.
Compounds:
- CoA (MNXM727276; chebi:57287), C21H32N7O16P3S, charge -4, SMILES CC(C)(COP(=O)([O-])OP(=O)([O-])OC[C@H]1O[C@@H](N2C=NC3=C2N=CN=C3N)[C@H](O)[C@@H]1OP(=O)([O-])[O-])[C@@H](O)C(=O)NCCC(=O)NCCS
- a 1-O-alkyl-2-acetyl-3-acyl-sn-glycerol (MNXM739310; chebi:17473), C6H8O5*2, charge 0, SMILES [*]OC[C@H](COC([*])=O)OC(C)=O
- Acyl-CoA (MNXM729259; keggC:C00040), C22H35N7O17P3S*, charge 0, SMILES [*]C(=O)SCCNC(=O)CCNC(=O)[C@H](O)C(C)(C)COP(=O)(O)OP(=O)(O)OC[C@H]1O[C@@H](N2C=NC3=C2N=CN=C3N)[C@H](O)[C@@H]1OP(=O)(O)O
- a 1-O-alkyl-2-acetyl-sn-glycerol (MNXM730083; chebi:16291), C5H9O4*, charge 0, SMILES [*]OC[C@H](CO)OC(C)=O

The same reaction in each source database:
- KEGG: Acyl-CoA + 1-Alkyl-2-acetyl-sn-glycerol <=> CoA + 1-O-Alkyl-2-acetyl-3-acyl-sn-glycerol

Names: acyl-CoA:1-O-alkyl-2-acetyl-sn-glycerol O-acyltransferase; 1-alkyl-2-acetylglycerol O-acyltransferase
EC numbers: 2.3.1.125 (1-alkyl-2-acetylglycerol O-acyltransferase)
Source identifiers: KEGG R04363
MetaNetX MNXR148684
